Automatic matches of the figure's words to Homo sapiens gene names (unchecked): NOTCH1, BACE1, JAG1, GSK3B

Caption: The major pathways and interactions regulated by BACE1: (A) Notch signaling pathway, (B) Amyloidogenic pathway, and (C) NFκB pathway. In the Notch signaling pathway, the binding of Notch1 to the Jag1 ligand causes a conformational change in Notch1 and results in cleavage. This cleavage releases NCID, which then relocates into the nucleus. NCID’s relocation activates downstream signaling. This signaling can be regulated by binding Jag1 to the surface of the cell. BACE1 then cleaves Jag1, which regulates the activity of Jag1 in the sending cell and stimulates Notch1 signaling in the receiving cell. In the amyloidogenic pathway, APP is cleaved by BACE1 to generate amyloid-beta. The two cleavage fragments, C99 and sAPP-β, are released. The C99 complex with amyloid-beta is cleaved by γ -secretase, which generates AICD and releases amyloid-beta. The BACE1 cleavage is the rate-limiting step in amyloid-beta formation, therefore the liberation of amyloid-beta leads to an accumulation of amyloid-beta. In the NFκB pathway, GSK3B activates NFκB, which causes the phosphorylation of IκB. This phosphorylation causes IκB to relocate to the nucleus and bind to DNA. This activates multiple target genes associated with amyloid-beta production including BACE1, which can reactivate NFκB
Paper: Investigation of Potential Drug Targets for Cholesterol Regulation to Treat Alzheimer’s Disease. Marina Passero, et al. Int J Environ Res Public Health. 2023 Jul;20(13). PMC10341567, F4
Pathway figure: Major pathways and interactions regulated by BACE1: (A) Notch signaling pathway, (B) Amyloidogenic pathway, and (C) NFKB pathway
